Pathway figure: Targeting Inflammatory Signaling in Prostate Cancer Castration Resistance
Paper: Targeting Inflammatory Signaling in Prostate Cancer Castration Resistance. Shangwei Zhong, et al. J Clin Med. 2021 Nov;10(21):5000. PMC8584457, F1
Possible Homo sapiens genes, matched automatically to the figure's text: LTB, RELB, PPP3CC, MEIS2

Caption: Diagram of traditional NF-κB pathway and the constitutively activated feed-forward signaling circuit in CRPC. A constitutively activated feed-forward circuit, composed of IkBα/NF-κB(p65), miR-196b-3p, Meis2, and PPP3CC, formed during and required for CRPC development. Constitutive activation of this circuit is independent of traditional IKKβ/NF-κB pathways, suggesting that targeting this circuitcould be important for CRPC treatment.
